Riboflavin metabolism

Organism: Theileria parva Muguga
Source: Library of Apicomplexan Metabolic Pathways (LAMP)

Enzymes:
- Riboflavin kinase; EC Number: 2.7.1.26; Gene id: TP01_0503
- FAD synthetase; EC Number: 2.7.7.2; Gene id: TP03_0087
- Acid phosphatase; EC Number: 3.1.3.2; Gene id: TP01_0694

Riboflavin, also known as vitamin B2 is an important component of the cofactors FAD and FMN. These cofactors form part of flavoproteins and essential for many metabolic pathways including fatty acid metabolism, citrate cycle and electron transport chain. FAD is a crucial electron acceptor in addition to NAD+ and NADP+ in these pathways. The apicomplexans Plasmodium, Toxoplasma, Theileria and Babesia species do not possess the metabolic ability to synthesise riboflavin de novo and therefore the enzymes involved in synthesis of riboflavin from GTP and ribulose 5-phosphate are absent in both genomes. These species salvage riboflavin from host and generate FMN and FAD de novo as these possess the enzymes riboflavin kinase and FAD synthase.
